MNXR133063: aldehyde dehydrogenase (NAD(+))

Reaction: NADH (MNXM10) + Phenanthrene-9-carboxylate (MNXM168866) + 2 H(+) (MNXM1) = Phenanthrene-9-carboxaldehyde (MNXM168865) + NAD(+) (MNXM8) + H2O (WATER)
Mass and charge balanced.
Compounds:
- NADH (MNXM10; chebi:57945), C21H27N7O14P2, charge -2, SMILES NC(=O)C1=CN([C@@H]2O[C@H](COP(=O)([O-])OP(=O)([O-])OC[C@H]3O[C@@H](N4C=NC5=C4N=CN=C5N)[C@H](O)[C@@H]3O)[C@@H](O)[C@H]2O)C=CC1
- Phenanthrene-9-carboxylate (MNXM168866; sabiorkM:20978), C15H9O2, charge -1, SMILES O=C([O-])C1=CC2=CC=CC=C2C2=CC=CC=C12
- H(+) (MNXM1; mnx:PROTON), H, charge 1, SMILES [H+]
- Phenanthrene-9-carboxaldehyde (MNXM168865; sabiorkM:20977), C15H10O, charge 0, SMILES O=CC1=CC2=CC=CC=C2C2=CC=CC=C12
- NAD(+) (MNXM8; chebi:57540), C21H26N7O14P2, charge -1, SMILES NC(=O)C1=CC=C[N+]([C@@H]2O[C@H](COP(=O)([O-])OP(=O)([O-])OC[C@H]3O[C@@H](N4C=NC5=C4N=CN=C5N)[C@H](O)[C@@H]3O)[C@@H](O)[C@H]2O)=C1
- H2O (WATER; mnx:WATER), H2O, charge 0, SMILES [H]O[H]
EC numbers: 1.2.1.3 (aldehyde dehydrogenase (NAD(+)))

The same reaction in each source database:
- SABIO-RK 6931: NAD+ + H2O + Phenanthrene-9-carboxaldehyde = NADH + H+ + Phenanthrene-9-carboxylate
